L-histidyl-[RNA ligase] (cpd43182) in ModelSEED biochemistry

Formed in:
- H+ + a 3'-end 3'-phospho-ribonucleotide-RNA + N(pros)-(5'-guanosyl-phosphono)-L-histidyl-[RNA ligase] <=> a 3'-terminal ribonucleotide 3'-(5'-diphosphoguanosine)-RNA + L-histidyl-[RNA ligase] (rxn56461)
Consumed in:
- GTP + L-histidyl-[RNA ligase] <=> PPi + N(pros)-(5'-guanosyl-phosphono)-L-histidyl-[RNA ligase] (rxn56460)